NDP-4-dehydro-6-deoxy-D-glucose (cpd27650) in ModelSEED biochemistry

formula C11H16O13P2R2, charge -2; SMILES *[C@@H]1[C@H](O)[C@@H](COP(=O)([O-])OP(=O)([O-])O[C@H]2O[C@H](C)C(=O)[C@H](O)[C@H]2O)O[C@H]1*

Synonyms: an NDP-4-dehydro-6-deoxy-alpha-D-glucose; an NDP-4-keto-6-deoxy-alpha-D-glucose; an NDP-4-oxo-6-deoxy-alpha-D-glucose

MetaCyc NDP-4-dehydro-6-deoxy-D-glucose

Formed in:
- NDP-alpha-D-glucoses <=> H2O + NDP-4-dehydro-6-deoxy-D-glucose (rxn22295, EC 4.2.1.-)
- H2O + H+ + NAD-P-OR-NOP + NDP-4-dehydro-26-dideoxy-D-glucose <=> NADH-P-OR-NOP + NDP-4-dehydro-6-deoxy-D-glucose (rxn22296, EC 1.17.1.-)